Smallbone2013 - Yeast metabolic model with linlog rate law (BioModels BIOMD0000000471): Glycine, serine and threonine metabolism
Organism: Saccharomyces cerevisiae S288C
12 reactions.
The model assigns no subsystems; reactions are grouped by the KEGG pathway of their KEGG reaction, so a group may be only a fragment of its pathway.

- ATP + L-aspartate ⇌ 4-phospho-L-aspartate + ADP in the cell. aspartate kinase, no gene assigned. KEGG R00480.
- 4-phospho-L-aspartate + NADPH ⇌ L-aspartate 4-semialdehyde + NADP(+) + phosphate in the cell. aspartate-semialdehyde dehydrogenase, no gene assigned. KEGG R02291.
- L-aspartate 4-semialdehyde + NADPH ⇌ L-homoserine + NADP(+) in the cell. homoserine dehydrogenase (NADP), no gene assigned. KEGG R01775.
- ATP + L-homoserine ⇌ ADP + O-phospho-L-homoserine in the cell. homoserine kinase, no gene assigned. KEGG R01771.
- O-phospho-L-homoserine ⇌ L-threonine + phosphate in the cell. threonine synthase, no gene assigned. KEGG R01466.
- 3-phosphoglycerate + NAD ⇌ 3-phospho-hydroxypyruvate + NADH in the cell. phosphoglycerate dehydrogenase, no gene assigned. KEGG R01513.
- 3-phospho-hydroxypyruvate + L-glutamate ⇌ 2-oxoglutarate + 3-phospho-serine in the cell. phosphoserine transaminase, no gene assigned. KEGG R04173.
- 3-phospho-serine ⇌ L-serine + phosphate in the cell. phosphoserine phosphatase (L-serine), no gene assigned. KEGG R00582.
- L-homocysteine + L-serine ⇌ L-cystathionine in the cell. cystathionine beta-synthase, no gene assigned. KEGG R01290.
- L-serine + THF ⇌ 5,10-methylenetetrahydrofolate + L-glycine in the cell. glycine hydroxymethyltransferase, no gene assigned. KEGG R00945.
- CDP-diacylglycerol + L-serine ⇌ CMP + phosphatidyl-L-serine in the cell. phosphatidylserine synthase, no gene assigned. KEGG R01800.
- 3-phosphoglycerate ⇌ 2-phospho-D-glyceric acid in the cell. phosphoglycerate mutase, no gene assigned. KEGG R01518.